nicotinamide-beta-riboside
Danio rerio, Comparative Toxicogenomics Database, MeSH C018613

Interactions in context:
- nicotinamide-beta-riboside inhibits the reaction [1-Methyl-4-phenyl-1,2,3,6-tetrahydropyridine results in increased expression of ATF4A mRNA] (PMID 38925209)
- nicotinamide-beta-riboside inhibits the reaction [1-Methyl-4-phenyl-1,2,3,6-tetrahydropyridine results in increased expression of DDIT3 mRNA] (PMID 38925209)
- nicotinamide-beta-riboside inhibits the reaction [1-Methyl-4-phenyl-1,2,3,6-tetrahydropyridine results in increased expression of DDIT3 protein] (PMID 38925209)
- nicotinamide-beta-riboside inhibits the reaction [1-Methyl-4-phenyl-1,2,3,6-tetrahydropyridine results in increased expression of G6PC1A.1 mRNA] (PMID 38925209)
- nicotinamide-beta-riboside inhibits the reaction [1-Methyl-4-phenyl-1,2,3,6-tetrahydropyridine results in decreased expression of GCK mRNA] (PMID 38925209)
- nicotinamide-beta-riboside inhibits the reaction [1-Methyl-4-phenyl-1,2,3,6-tetrahydropyridine results in decreased expression of NAMPT1 mRNA] (PMID 38925209)
- nicotinamide-beta-riboside inhibits the reaction [1-Methyl-4-phenyl-1,2,3,6-tetrahydropyridine results in decreased expression of NAMPT2 mRNA] (PMID 38925209)
- nicotinamide-beta-riboside inhibits the reaction [1-Methyl-4-phenyl-1,2,3,6-tetrahydropyridine results in decreased expression of NMNAT1 mRNA] (PMID 38925209)
- nicotinamide-beta-riboside inhibits the reaction [1-Methyl-4-phenyl-1,2,3,6-tetrahydropyridine results in decreased expression of NMNAT2 mRNA] (PMID 38925209)
- nicotinamide-beta-riboside inhibits the reaction [1-Methyl-4-phenyl-1,2,3,6-tetrahydropyridine results in decreased expression of NMNAT3 mRNA] (PMID 38925209)
- nicotinamide-beta-riboside inhibits the reaction [1-Methyl-4-phenyl-1,2,3,6-tetrahydropyridine results in increased expression of PCK1 mRNA] (PMID 38925209)
- nicotinamide-beta-riboside inhibits the reaction [1-Methyl-4-phenyl-1,2,3,6-tetrahydropyridine results in increased expression of PFKFB4B mRNA] (PMID 38925209)
- nicotinamide-beta-riboside inhibits the reaction [1-Methyl-4-phenyl-1,2,3,6-tetrahydropyridine results in decreased expression of PKLR mRNA] (PMID 38925209)
- nicotinamide-beta-riboside inhibits the reaction [1-Methyl-4-phenyl-1,2,3,6-tetrahydropyridine results in increased expression of PPP1R3AB mRNA] (PMID 38925209)
- nicotinamide-beta-riboside inhibits the reaction [1-Methyl-4-phenyl-1,2,3,6-tetrahydropyridine results in increased expression of PRKAG2B mRNA] (PMID 38925209)
- nicotinamide-beta-riboside inhibits the reaction [1-Methyl-4-phenyl-1,2,3,6-tetrahydropyridine results in decreased expression of PRKAG3B mRNA] (PMID 38925209)
- nicotinamide-beta-riboside inhibits the reaction [1-Methyl-4-phenyl-1,2,3,6-tetrahydropyridine results in increased expression of TRIB3 mRNA] (PMID 38925209)

Effects on cell and tissue processes:
- nicotinamide-beta-riboside inhibits the reaction [[1-Methyl-4-phenyl-1,2,3,6-tetrahydropyridine affects amide metabolic process] which results in increased abundance of Tolbutamide], in Embryo, Nonmammalian (PMID 38925209)
- nicotinamide-beta-riboside inhibits the reaction [[1-Methyl-4-phenyl-1,2,3,6-tetrahydropyridine affects amine metabolic process] which results in decreased abundance of Betaine], in Embryo, Nonmammalian (PMID 38925209)
- nicotinamide-beta-riboside inhibits the reaction [[1-Methyl-4-phenyl-1,2,3,6-tetrahydropyridine affects amine metabolic process] which results in increased abundance of Diphenylamine], in Embryo, Nonmammalian (PMID 38925209)
- nicotinamide-beta-riboside inhibits the reaction [[1-Methyl-4-phenyl-1,2,3,6-tetrahydropyridine affects amine metabolic process] which results in increased abundance of Edetic Acid], in Embryo, Nonmammalian (PMID 38925209)
- nicotinamide-beta-riboside inhibits the reaction [[1-Methyl-4-phenyl-1,2,3,6-tetrahydropyridine affects amino acid metabolic process] which results in decreased abundance of 5-aminovaleric acid], in Embryo, Nonmammalian (PMID 38925209)
- nicotinamide-beta-riboside inhibits the reaction [[1-Methyl-4-phenyl-1,2,3,6-tetrahydropyridine affects amino acid metabolic process] which results in decreased abundance of N-lauroylalanine], in Embryo, Nonmammalian (PMID 38925209)
- nicotinamide-beta-riboside inhibits the reaction [[1-Methyl-4-phenyl-1,2,3,6-tetrahydropyridine affects amino acid metabolic process] which results in increased abundance of Cystathionine], in Embryo, Nonmammalian (PMID 38925209)
- nicotinamide-beta-riboside inhibits the reaction [[1-Methyl-4-phenyl-1,2,3,6-tetrahydropyridine affects carbohydrate metabolic process] which results in decreased abundance of chitobiose], in Embryo, Nonmammalian (PMID 38925209)
- nicotinamide-beta-riboside inhibits the reaction [[1-Methyl-4-phenyl-1,2,3,6-tetrahydropyridine affects carbohydrate metabolic process] which results in decreased abundance of isomaltulose], in Embryo, Nonmammalian (PMID 38925209)
- nicotinamide-beta-riboside inhibits the reaction [[1-Methyl-4-phenyl-1,2,3,6-tetrahydropyridine affects carboxylic acid metabolic process] which results in decreased abundance of glutaric acid], in Embryo, Nonmammalian (PMID 38925209)
- nicotinamide-beta-riboside inhibits the reaction [[1-Methyl-4-phenyl-1,2,3,6-tetrahydropyridine affects carboxylic acid metabolic process] which results in decreased abundance of methylsuccinic acid], in Embryo, Nonmammalian (PMID 38925209)
- nicotinamide-beta-riboside inhibits the reaction [[1-Methyl-4-phenyl-1,2,3,6-tetrahydropyridine affects carboxylic acid metabolic process] which results in increased abundance of 4-hydroxybutyric acid], in Embryo, Nonmammalian (PMID 38925209)
- nicotinamide-beta-riboside inhibits the reaction [[1-Methyl-4-phenyl-1,2,3,6-tetrahydropyridine affects carboxylic acid metabolic process] which results in increased abundance of tributyl citrate], in Embryo, Nonmammalian (PMID 38925209)
- nicotinamide-beta-riboside inhibits the reaction [1-Methyl-4-phenyl-1,2,3,6-tetrahydropyridine affects embryo development], in Embryo, Nonmammalian (PMID 38925209)
- nicotinamide-beta-riboside inhibits the reaction [[1-Methyl-4-phenyl-1,2,3,6-tetrahydropyridine affects fatty acid metabolic process] which results in increased abundance of hexadecanedioic acid], in Embryo, Nonmammalian (PMID 38925209)
- nicotinamide-beta-riboside inhibits the reaction [[1-Methyl-4-phenyl-1,2,3,6-tetrahydropyridine affects heterocycle metabolic process] which results in decreased abundance of didesethylflurazepam], in Embryo, Nonmammalian (PMID 38925209)
- nicotinamide-beta-riboside inhibits the reaction [[1-Methyl-4-phenyl-1,2,3,6-tetrahydropyridine affects heterocycle metabolic process] which results in decreased abundance of isonicotinamide], in Embryo, Nonmammalian (PMID 38925209)
- nicotinamide-beta-riboside inhibits the reaction [[1-Methyl-4-phenyl-1,2,3,6-tetrahydropyridine affects heterocycle metabolic process] which results in decreased abundance of Isonicotinic Acids], in Embryo, Nonmammalian (PMID 38925209)
- nicotinamide-beta-riboside inhibits the reaction [[1-Methyl-4-phenyl-1,2,3,6-tetrahydropyridine affects heterocycle metabolic process] which results in decreased abundance of Niacin], in Embryo, Nonmammalian (PMID 38925209)
- nicotinamide-beta-riboside inhibits the reaction [[1-Methyl-4-phenyl-1,2,3,6-tetrahydropyridine affects heterocycle metabolic process] which results in decreased abundance of Niacinamide], in Embryo, Nonmammalian (PMID 38925209)
- nicotinamide-beta-riboside inhibits the reaction [[1-Methyl-4-phenyl-1,2,3,6-tetrahydropyridine affects heterocycle metabolic process] which results in increased abundance of Methylene Blue], in Embryo, Nonmammalian (PMID 38925209)
- nicotinamide-beta-riboside inhibits the reaction [[1-Methyl-4-phenyl-1,2,3,6-tetrahydropyridine affects hydrocarbon metabolic process] which results in decreased abundance of 1-naphthol], in Embryo, Nonmammalian (PMID 38925209)
- nicotinamide-beta-riboside inhibits the reaction [[1-Methyl-4-phenyl-1,2,3,6-tetrahydropyridine affects hydrocarbon metabolic process] which results in decreased abundance of 2-naphthol], in Embryo, Nonmammalian (PMID 38925209)
- nicotinamide-beta-riboside inhibits the reaction [[1-Methyl-4-phenyl-1,2,3,6-tetrahydropyridine affects hydrocarbon metabolic process] which results in increased abundance of Phloroglucinol], in Embryo, Nonmammalian (PMID 38925209)
- nicotinamide-beta-riboside inhibits the reaction [[1-Methyl-4-phenyl-1,2,3,6-tetrahydropyridine affects lactone metabolic process] which results in increased abundance of epothilone A], in Embryo, Nonmammalian (PMID 38925209)
- nicotinamide-beta-riboside inhibits the reaction [1-Methyl-4-phenyl-1,2,3,6-tetrahydropyridine affects locomotion involved in locomotory behavior], in Embryo, Nonmammalian (PMID 38925209)
- nicotinamide-beta-riboside inhibits the reaction [[1-Methyl-4-phenyl-1,2,3,6-tetrahydropyridine affects NAD metabolic process] which results in decreased abundance of NAD], in Embryo, Nonmammalian (PMID 38925209)
- nicotinamide-beta-riboside inhibits the reaction [1-Methyl-4-phenyl-1,2,3,6-tetrahydropyridine affects neuron development], in Embryo, Nonmammalian, Motor Neurons (PMID 38925209)
- nicotinamide-beta-riboside inhibits the reaction [1-Methyl-4-phenyl-1,2,3,6-tetrahydropyridine results in decreased neuron projection extension], in Embryo, Nonmammalian, Motor Neurons (PMID 38925209)
- nicotinamide-beta-riboside inhibits the reaction [[1-Methyl-4-phenyl-1,2,3,6-tetrahydropyridine affects phospholipid metabolic process] which results in decreased abundance of Glycerylphosphorylcholine], in Embryo, Nonmammalian (PMID 38925209)
- nicotinamide-beta-riboside inhibits the reaction [[1-Methyl-4-phenyl-1,2,3,6-tetrahydropyridine affects purine nucleoside metabolic process] which results in increased abundance of 5'-methylthioadenosine], in Embryo, Nonmammalian (PMID 38925209)
- nicotinamide-beta-riboside inhibits the reaction [[1-Methyl-4-phenyl-1,2,3,6-tetrahydropyridine affects pyrimidine nucleoside metabolic process] which results in decreased abundance of Cytarabine], in Embryo, Nonmammalian (PMID 38925209)
- nicotinamide-beta-riboside inhibits the reaction [1-Methyl-4-phenyl-1,2,3,6-tetrahydropyridine affects regulation of response to endoplasmic reticulum stress], in Embryo, Nonmammalian, Endoplasmic Reticulum, Myoblasts (PMID 38925209)
